A KEGG ortholog group

[Functional classification]
KEGG Orthology (KO) > Brite Hierarchies > Protein families: signaling and cellular processes > G protein-coupled receptors
G protein-coupled receptors > Rhodopsin family > Lipid > Lysophosphatidylserine

This ortholog is G protein-coupled receptor 174.
KEGG ortholog K08391
Symbol: GPR174

[Genes in model organisms]
Homo sapiens (human): GPR174
Mus musculus (house mouse): Gpr174
Rattus norvegicus (rat): Gpr174
Danio rerio (zebrafish): gpr174

[Cross-references]
GO: 0045125

[References]
Sugita K et al. Expression of orphan G-protein coupled receptor GPR174 in CHO cells induced morphological changes and proliferation delay via increasing intracellular cAMP. Biochem Biophys Res Commun 430:190-5 (2013) PMID:23178570
